# serine---tRNA ligase
EC 6.1.1.11
Class: Ligases > Forming carbon-oxygen bonds > Ligases forming aminoacyl-tRNA and related compounds
Systematic name: L-serine:tRNASer ligase (AMP-forming)
Also called: seryl-tRNA synthetase; SerRS; seryl-transfer ribonucleate synthetase; seryl-transfer RNA synthetase; seryl-transfer ribonucleic acid synthetase; serine translase

Reaction:
* ATP + L-serine + tRNASer = AMP + diphosphate + L-seryl-tRNASer

Reactions in KEGG:
* ATP + L-Serine + tRNA(Sec) <=> AMP + Diphosphate + L-Seryl-tRNA(Sec) (R08218)
* ATP + L-Serine + tRNA(Ser) <=> AMP + Diphosphate + L-Seryl-tRNA(Ser) (R03662)

Substrates:
* ATP; L-serine; tRNA(Ser)

Products:
* AMP; diphosphate; L-seryl-tRNA(Ser)

Pathways:
* Aminoacyl-tRNA biosynthesis (map00970)

Comment:
* This enzyme also recognizes tRNASec, the special tRNA for selenocysteine, and catalyses the formation of L-seryl-tRNASec, the substrate for EC 2.9.1.1, L-seryl-tRNASec selenium transferase.

Orthologs:
* seryl-tRNA synthetase (SARS, serS, K01875): human SARS2, SARS1; budding yeast SES1, DIA4; Arabidopsis SRS, AT5G27470; E. coli serS

History:
* EC 6.1.1.11 created 1961, modified 2002

References:
* Katze JR and Konigsberg W. Purification and properties of seryl transfer ribonucleic acid synthetase from Escherichia coli. J Biol Chem 245:923-30 (1970) PMID:4906848
* Makman MH and Cantoni GL. Isolation of seryl and phenylalanyl ribonucleic acid synthetases from baker's yeast. Biochemistry 4:1434-1442 (1965)
* WEBSTER LT Jr and DAVIE EW. Purification and properties of serine-activating enzyme from beef pancreas. J Biol Chem 236:479-84 (1961) PMID:13783661
* Ohama T et al. Selenocysteine tRNA and serine tRNA are aminoacylated by the same synthetase, but may manifest different identities with respect to the long extra arm. Arch Biochem Biophys 315:293-301 (1994) PMID:7986071
